Chorismate biosynthesis in Saccharolobus islandicus (strain Y.G.57.14 / Yellowstone #1) (Sulfolobus islandicus)

Class: Metabolic intermediate biosynthesis

Member: 3-phosphoshikimate 1-carboxyvinyltransferase, gene aroA (YG5714_1910), UniProt C3N7H2, EC 2.5.1.19
  3-phosphoshikimate + phosphoenolpyruvate => 5-O-(1-carboxyvinyl)-3-phosphoshikimate + phosphate [RHEA:21256]
  Location: Cytoplasm
  Function: Catalyzes the transfer of the enolpyruvyl moiety of phosphoenolpyruvate (PEP) to the 5-hydroxyl of shikimate-3-phosphate (S3P) to produce enolpyruvyl shikimate-3-phosphate and inorganic phosphate.
  Evidence for the pathway: by sequence model

Sub-pathway: chorismate from D-erythrose 4-phosphate and phosphoenolpyruvate
Step 4 of 7: Shikimate dehydrogenase (NADP(+)), gene aroE (YG5714_1913), UniProt C3N7H5, EC 1.1.1.25
  shikimate + NADP(+) = 3-dehydroshikimate + NADPH + H(+) [RHEA:17737]
  Function: Involved in the biosynthesis of the chorismate, which leads to the biosynthesis of aromatic amino acids. Catalyzes the reversible NADPH linked reduction of 3-dehydroshikimate (DHSA) to yield shikimate (SA).
  Evidence for the pathway: by sequence model
Step 7 of 7: Chorismate synthase, gene aroC (YG5714_1912), UniProt C3N7H4, EC 4.2.3.5
  5-O-(1-carboxyvinyl)-3-phosphoshikimate = chorismate + phosphate [RHEA:21020]
  Cofactors: FMNH2
  Function: Catalyzes the anti-1,4-elimination of the C-3 phosphate and the C-6 proR hydrogen from 5-enolpyruvylshikimate-3-phosphate (EPSP) to yield chorismate, which is the branch point compound that serves as the starting substrate for the three terminal pathways of aromatic amino acid biosynthesis. This reaction introduces a second double bond into the aromatic ring system.
  Evidence for the pathway: by sequence model
